Reaction: 2-Oxobutyrate + Alanine <-> Pyruvate + Aminobutyrate (SABIO-RK)
MetaNetX Reaction: MNXR133110

Aedes aegypti: kynurenine---oxoglutarate transaminase (EC 2.6.1.7), KAT (Q95VY4). Source: Cysteine and keto acids modulate mosquito kynurenine aminotransferase catalyzed kynurenic acid production (PMID 15556614).
  Alanine + 2-Oxobutyrate => Aminobutyrate + Pyruvate; rate law Michaelis-Menten; recombinant; pH 8.5, 45 °C; concentration(2-Oxobutyrate) 0.01 M, concentration(unknown compound) 0.04 mg/ml, Km(Alanine) 0.246 ± 0.164 M, concentration(Alanine) 0.0004 to 0.1 M, kcat 25.67 ± 13.03 s^-1, kcat/Km(Alanine) 100 M^-1 s^-1
  Aminobutyrate + Pyruvate => 2-Oxobutyrate + Alanine; rate law Michaelis-Menten; recombinant; pH 8.5, 45 °C; concentration(unknown compound) 0.04 mg/ml, kcat 5.283 ± 0.5667 s^-1, kcat/Km(Aminobutyrate) 50 M^-1 s^-1, Km(Aminobutyrate) 0.0927 ± 0.0159 M, concentration(Pyruvate) 0.01 M, concentration(Aminobutyrate) 0.0004 to 0.1 M